Complex: RAG guanosine triphosphatase complex, RAGA-RAGC variant
Organism: Homo sapiens
Complex Portal accession: CPX-2542
Also called: RagA/C complex
Assembly: Heterodimer

GTPase which is tethered to lysosomal membranes through its association with the Ragulator complex (CPX-4741). High amino acid levels drive GTP binding and the resulting active complex binds to RPTOR (Q8N122) thus recruiting the mTORC1 complex (CPX-503) to the lysosomal surface. Amino acid deprivation induces the conversion of the complex to its inactive GDP-bound state. GATOR1 (CPX-6226) functions as a GTPase activating protein (GAP) complex and stimulates RRAGA GTPase activity to turn it into its inactive GDP-bound form.

Properties: RAG heterodimers are only active for mTORC1 binding when RRAGA or RRAGB is GTP-bound and RRAGC or RRAGD is GDP-bound. GTP binding to one RRAG protein locks the heterodimer to prevent GTP binding and induces GTP hydrolysis by the other subunit.

Gene Ontology: Gtr1-Gtr2 GTPase complex (GO:1990131); GTPase activity (GO:0003924); positive regulation of TORC1 signaling (GO:1904263)

Components:
- GTP(4-) (CHEBI:37565), 1 copy
- GDP(3-) (CHEBI:58189), 1 copy
- RRAGA (Ras-related GTP-binding protein A, UniProt Q7L523), 1 copy
- RRAGC (Ras-related GTP-binding protein C, UniProt Q9HB90), 1 copy

EC: 3.6.5
Rhea reactions: RHEA:19669
Reactome: R-HSA-5653945
PDB structures: 6S6D, 6S6A
Evidence: physical interaction evidence used in manual assertion (ECO:0000353); intact:EBI-993185
References: PMID 36097072, PMID 23723238, PMID 31601764